syn-Copalyl diphosphate (cpd08700) in ModelSEED biochemistry

formula C20H33O7P2, charge -3, mass 448.0; SMILES C=C1CC[C@H]2C(C)(C)CCC[C@]2(C)[C@@H]1CC/C(C)=C/COP(=O)([O-])OP(=O)([O-])[O-]; InChIKey JCAIWDXKLCEQEO-HZEYQZKKSA-K

Synonyms: (+)-syn-copalyl diphosphate; (-)-syn-copalyl diphosphate; (2E)-3-methyl-5-[(1R,4aS,8aS)-5,5,8a-trimethyl-2-methylidenedecahydronaphthalen-1-yl]pent-2-en-1-yl trihydrogen diphosphate; 3-methyl-5-[(1R,4aS,8aS)-5,5,8a-trimethyl-2-methylenedecahydronaphthalen-1-yl]pent-2-en-1-yl diphosphate; 5alpha,9beta,10alpha-labda-8(20),13-dien-15-yl diphosphate; 9alpha-Copalyl diphosphate; 9alpha-copalyl diphosphate; 9beta-labdadienyl diphosphate

KEGG C11902; MetaCyc CPD-8719; ChEBI 58622

Formed in:
- Geranylgeranyl diphosphate => syn-Copalyl diphosphate (rxn04185, EC 5.5.1.14)
- Aphidicolan-16beta-ol => syn-Copalyl diphosphate (rxn04186, EC 4.2.3.42)
- Aphidicol-16-ene => syn-Copalyl diphosphate (rxn04187)
- Aphidicol-15-ene => syn-Copalyl diphosphate (rxn04188)
Consumed in:
- syn-Copalyl diphosphate <=> PPi + Stemar-13-ene (rxn15980, EC 4.2.3.33)
- syn-Copalyl diphosphate <=> PPi + Stemod-13(17)-ene (rxn15981, EC 4.2.3.34)
- syn-Copalyl diphosphate => PPi + 9beta-Pimara-7,15-diene (rxn15982, EC 4.2.3.35)
- syn-Copalyl diphosphate => PPi + (12E)-9alpha-Labda-8(17),12,14-triene (rxn16737, EC 4.2.3.99)
- H2O + syn-Copalyl diphosphate => PPi + syn-copalol (rxn23302, EC 4.2.3.-)
- H2O + syn-Copalyl diphosphate => PPi + 13S-vitexifolin A (rxn23303, EC 4.2.3.-)
- H2O + syn-Copalyl diphosphate <=> PPi + Aphidicolan-16beta-ol (rxn39686)
- syn-Copalyl diphosphate => PPi + (+)-isopimara-8,15-diene (rxn50046)
- syn-Copalyl diphosphate => PPi + syn-isopimara-7,15-diene (rxn55210)